Pathway figure: Basic principles of biobanking: from biological samples to precision medicine for patients
Paper: Basic principles of biobanking: from biological samples to precision medicine for patients. Laura Annaratone, et al. Virchows Arch. 2021;479(2):233-246. PMC8275637, F2

Caption: Biobanking for precision medicine in oncology. Practical example of the potential of biobanking for precision medicine in oncology. The pathway of a given patient is illustrated depicting the possible contribution of biobanking in the patient’s clinical history, either in early or advanced disease stage. Provided that informed consent is signed by the patient, different biological specimens may be collected. In the preoperative phase, samples can be obtained through fine-needle aspiration and core-needle biopsy. The same applies to metastatic lesions that are typically investigated to confirm the origin of the disease and to perform biomarker analyses for additional therapeutic strategies. In early-stage disease, patients undergo surgical resection. In each step, the pathologists play a key role in managing the preanalytical phase and ensuring that sampling is appropriate and does not impact the final diagnosis. Specimens (in particular surgical specimens) can be freshly sampled and used for the preparation of disease models (such as primary cell culture, PDO and PDX). Tissues can also be snap frozen and are always formalin-fixed and paraffin-embedded (FFPE) for diagnostic purposes. From tissue sections, proteins and nucleic acids for high-throughput genomic analyses can be obtained. Finally, tissue sections can now be systematically digitally scanned to foster the creation of a digital pathology archive. This wealth of tissue-related data stemming from different analyses can be exploited for the development of artificial intelligence (AI) approaches. Blood, urine, faecal samples and swabs can also be collected throughout the course of the disease. Longitudinal sampling may be performed during therapy and over the follow-up period. Circulating tumour cells, nucleic acids and vesicles can be isolated from blood samples (liquid biopsy). (This image was created with BioRender: https://biorender.com/)
